A KEGG ortholog group

Pathways
  Nucleocytoplasmic transport (map03013)

Functional classification
  KEGG Orthology (KO) > Brite Hierarchies > Protein families: genetic information processing > Messenger RNA biogenesis
  Messenger RNA biogenesis > Eukaryotic type > mRNA surveillance and transport factors > Transport factors > Nuclear pore complex

The ortholog described above: nucleoporin NUP60
KEGG ortholog K18718
Symbol: NUP60

Genes in model organisms
  Saccharomyces cerevisiae (budding yeast): NUP60

Cross-references
  GO: 0005487 0017056
  TC: 1.I.1.1

References
  Denning D et al. The nucleoporin Nup60p functions as a Gsp1p-GTP-sensitive tether for Nup2p at the nuclear pore complex. J Cell Biol 154:937-50 (2001) PMID:11535617
